# Polo-like kinase (PLK) family
Organism: Homo sapiens
Source: scConnect, family

Members (4):
- PLK1, PLK2, PLK3, PLK4